# 4'''-Demalonylsalvianin
KEGG compound C12641
Also called: Monodemalonylsalvianin

Properties:
Formula: C39H39O21
Exact mass: 843.1984
Mol weight: 843.71

Reactions:
Pelargonidin 3-O-(6-caffeoyl-beta-D-glucoside) 5-O-beta-D-glucoside + Malonyl-CoA <=> 4'''-Demalonylsalvianin + CoA (R06799, EC 2.3.1.172)
4'''-Demalonylsalvianin + Malonyl-CoA <=> Salvianin + CoA (R06800, EC 2.3.1.214)

Pathways:
Anthocyanin biosynthesis (map00942)
Biosynthesis of secondary metabolites (map01110)

Classification:
Lipids > PK  Polyketides > PK12 Flavonoids > PK1201 Anthocyanidins
Phytochemical compounds > Flavonoids > Flavonoids > Anthocyanidins and anthocyanins
Glycosides > O-glycosides > Anthocyanin glycosides > Glycosylated pelargonidin

Cross-references:
CAS: 168753-27-3
PubChem: 583031
LIPIDMAPS: LMPK12010447
KNApSAcK: C00006775
NIKKAJI: J493.646I
